MNXR195665: S-adenosyl-L-methionine:phosphatidylethanolamine N-methyltransferase

Reaction: S-adenosyl-L-homocysteine (MNXM1102167) + H(+) (MNXM1) + phosphatidyl-N-methylethanolamine (MNXM741386) = phosphatidylethanolamine (MNXM115) + S-adenosyl-L-methionine (MNXM1363767)
Mass and charge balanced.
Compounds:
- S-adenosyl-L-homocysteine (MNXM1102167; chebi:57856), C14H20N6O5S, charge 0, SMILES NC1=NC=NC2=C1N=CN2[C@@H]1O[C@H](CSCC[C@H]([NH3+])C(=O)[O-])[C@@H](O)[C@H]1O
- H(+) (MNXM1; mnx:PROTON), H, charge 1, SMILES [H+]
- phosphatidyl-N-methylethanolamine (MNXM741386; chebi:15958), C8H14NO8P*2, charge 0, SMILES [*]C(=O)OCC(COP(=O)(O)OCCNC)OC([*])=O
- phosphatidylethanolamine (MNXM115; chebi:16038), C7H12NO8P*2, charge 0, SMILES [*]C(=O)OCC(COP(=O)(O)OCCN)OC([*])=O
- S-adenosyl-L-methionine (MNXM1363767; chebi:59789), C15H23N6O5S, charge 1, SMILES C[S+](CC[C@H]([NH3+])C(=O)[O-])C[C@H]1O[C@@H](N2C=NC3=C2N=CN=C3N)[C@H](O)[C@@H]1O
EC numbers: 2.1.1.17 (phosphatidylethanolamine N-methyltransferase)

The same reaction in each source database:
- KEGG R02056 (S-adenosyl-L-methionine:phosphatidylethanolamine N-methyltransferase): S-Adenosyl-L-methionine + Phosphatidylethanolamine <=> S-Adenosyl-L-homocysteine + Phosphatidyl-N-methylethanolamine
- ModelSEED rxn06091 (S-Adenosyl-L-methionine:phosphatidylethanolamine N-methyltransferase; R02056): S-Adenosyl-L-methionine + Phosphatidylethanolamine = S-Adenosyl-homocysteine + H+ + Phosphatidyl-N-methylethanolamine
